S-adenosyl-L-methionine biosynthesis in Methanoregula boonei (strain DSM 21154 / JCM 14090 / 6A8)

Class: Amino-acid biosynthesis

Member: 5'-deoxyadenosine deaminase, gene dadD (Mboo_0768), UniProt A7I6C5, EC 3.5.4.41, 3.5.4.31, 3.5.4.4, 3.5.4.28
  5'-deoxyadenosine + H2O + H(+) => 5'-deoxyinosine + NH4(+) [RHEA:42892]
  S-adenosyl-L-homocysteine + H2O + H(+) => S-inosyl-L-homocysteine + NH4(+) [RHEA:20716]
  S-methyl-5'-thioadenosine + H2O + H(+) => S-methyl-5'-thioinosine + NH4(+) [RHEA:25025]
  adenosine + H2O + H(+) => inosine + NH4(+) [RHEA:24408]
  Cofactors: Zn(2+)
  Function: Catalyzes the deamination of three SAM-derived enzymatic products, namely 5'-deoxyadenosine, S-adenosyl-L-homocysteine, and 5'-methylthioadenosine, to produce the inosine analogs. Can also deaminate adenosine. The preferred substrate for this enzyme is 5'-deoxyadenosine, but all these substrates are efficiently deaminated. Likely functions in a S-adenosyl-L-methionine (SAM) recycling pathway from S-adenosyl-L-homocysteine (SAH) produced from SAM-dependent methylation reactions. May also be involved in the recycling of 5'-deoxyadenosine, whereupon the 5'-deoxyribose moiety of 5'-deoxyinosine is further metabolized to deoxyhexoses used for the biosynthesis of aromatic amino acids in methanogens.
  Evidence for the pathway: by sequence model

Sub-pathway: S-adenosyl-L-methionine from L-methionine
Step 1 of 1: S-adenosylmethionine synthase, gene mat (Mboo_1064), UniProt A7I771, EC 2.5.1.6
  L-methionine + ATP + H2O = S-adenosyl-L-methionine + phosphate + diphosphate [RHEA:21080]
  Cofactors: Mg(2+)
  Function: Catalyzes the formation of S-adenosylmethionine from methionine and ATP.
  Evidence for the pathway: by sequence model
